HSP90-IRF3-MAVS-TBK1-TOMM70 complex
Homo sapiens, CORUM

The translocase of the outer mitochondrial membrane 70 (Tom70), a mitochondrial import receptor, was identified to interact with MAVS upon RNA virus infection. Ectopic expression or knockdown of Tom70 could enhance or impair IRF3-mediated gene expression, respectively. A transient formation of a stable signal complex on the mitochondrial outer membrane, including MAVS/Tom70/Hsp90/TBK1/IRF3, could be found. It is suggested that Tom70 is a novel component of the MAVS signalosome. The current study sheds new light on the evolutionary integration of mitochondria with antiviral innate immunity. Since the authors did not specify HSP90, we used HSP90AA1.

Functions: mitochondrial outer membrane; apoptotic process; viral process; antiviral innate immune response
Cell line: HEK293T cells
Purification: coimmunoprecipitation
Reference: PMID 20628368

Subunits (5):
- HSP90AA1 (heat shock protein 90 alpha family class A member 1): Heat shock protein HSP 90-alpha
- IRF3 (interferon regulatory factor 3): Interferon regulatory factor 3
- MAVS (mitochondrial antiviral signaling protein): Mitochondrial antiviral-signaling protein
- TBK1 (TANK binding kinase 1): Serine/threonine-protein kinase TBK1
- TOMM70 (translocase of outer mitochondrial membrane 70): Mitochondrial import receptor subunit TOM70
